SynGO synapse annotation of Usp8
Organism: Rattus norvegicus
Type: Gene Ontology causal activity model
Rationale: Background: USP8 is a known deubiquitinase. Fig.3: "Rapid NMDAR-dependent dephosphorylation and activation USP8" Deubiquitinating enzyme USP8 is activated by NMDAR activation. Fig.4: "USP8 regulates synaptic strength" Deubiquitinating enzyme USP8 deubiquitinates AMPARs and regulates synaptic strength. Fig.5: "Synaptic activity levels regulate Nedd4-1 and USP8 in opposing fashion" Fig.6: "Nedd4-1 and USP8 are regulators of homeostatic downscaling". Experimental description: - "Rat dissociated hippocampal or cortical neurons from postnatal day 1 pups..." - "Rat USP8-GFP was additionally subcloned..."
Gene products: Usp8

Annotated activities:
1. activity of Usp8 [PMID 25505317]
   part of: regulation of protein catabolic process at postsynapse, modulating synaptic transmission (occurs in glutamatergic synapse (part of hippocampal formation)) [PMID 25505317]